RHEA:81915: mogroside IIE + UDP-alpha-D-glucose = mogroside III-C3(1->6) + UDP + H(+)

Left side:
- mogroside IIE [Mogroside II-E]: CHEBI:145198; formula C42H72O14, charge 0; SMILES C[C@H](CC[C@@H](O[C@@H]1O[C@H](CO)[C@@H](O)[C@H](O)[C@H]1O)C(C)(C)O)[C@H]1CC[C@@]2(C)[C@@H]3CC=C4[C@@H](CC[C@H](O[C@@H]5O[C@H](CO)[C@@H](O)[C@H](O)[C@H]5O)C4(C)C)[C@]3(C)[C@H](O)C[C@]12C
- UDP-alpha-D-glucose [UDP-α-D-glucose(2−)]: CHEBI:58885; formula C15H22N2O17P2, charge -2; SMILES O=c1ccn([C@@H]2O[C@H](COP(=O)([O-])OP(=O)([O-])O[C@H]3O[C@H](CO)[C@@H](O)[C@H](O)[C@H]3O)[C@@H](O)[C@H]2O)c(=O)[nH]1
Right side:
- mogroside III-C3(1->6) [mogroside III-C3(1→6)]: CHEBI:229961; formula C48H82O19, charge 0; SMILES C[C@H](CC[C@@H](O[C@@H]1O[C@H](CO)[C@@H](O)[C@H](O)[C@H]1O)C(C)(C)O)[C@H]1CC[C@@]2(C)[C@@H]3CC=C4[C@@H](CC[C@H](O[C@@H]5O[C@H](CO[C@@H]6O[C@H](CO)[C@@H](O)[C@H](O)[C@H]6O)[C@@H](O)[C@H](O)[C@H]5O)C4(C)C)[C@]3(C)[C@H](O)C[C@]12C
- UDP [UDP(3−)]: CHEBI:58223; formula C9H11N2O12P2, charge -3; SMILES O=c1ccn([C@@H]2O[C@H](COP(=O)([O-])OP(=O)([O-])[O-])[C@@H](O)[C@H]2O)c(=O)[nH]1
- H(+) [hydron]: CHEBI:15378; formula H, charge 1; SMILES [H+]
Reaction SMILES (left to right): [H][C@@]12CC=C3C(C)(C)[C@@H](O[C@@H]4O[C@H](CO)[C@@H](O)[C@H](O)[C@H]4O)CC[C@@]3([H])[C@]1(C)[C@H](O)C[C@@]1(C)[C@@]2(C)CC[C@]1([H])[C@H](C)CC[C@@H](O[C@@H]1O[C@H](CO)[C@@H](O)[C@H](O)[C@H]1O)C(C)(C)O.O=C1C=CN([C@@H]2O[C@H](COP(=O)([O-])OP(=O)([O-])O[C@H]3O[C@H](CO)[C@@H](O)[C@H](O)[C@H]3O)[C@@H](O)[C@H]2O)C(=O)N1>>[H][C@@]12CC=C3C(C)(C)[C@@H](O[C@@H]4O[C@H](CO[C@@H]5O[C@H](CO)[C@@H](O)[C@H](O)[C@H]5O)[C@@H](O)[C@H](O)[C@H]4O)CC[C@@]3([H])[C@]1(C)[C@H](O)C[C@@]1(C)[C@@]2(C)CC[C@]1([H])[C@H](C)CC[C@@H](O[C@@H]1O[C@H](CO)[C@@H](O)[C@H](O)[C@H]1O)C(C)(C)O.O=C1C=CN([C@@H]2O[C@H](COP(=O)([O-])OP(=O)([O-])[O-])[C@@H](O)[C@H]2O)C(=O)N1.[H+]
Status: approved, chemically balanced.

Enzymes curated in Swiss-Prot (1 proteins, 1 organisms):
- Siraitia grosvenorii (Monk's fruit) (Momordica grosvenorii): UGT720-269-1, Mogroside I-A1 synthase (P0DO66; physiological direction left-to-right; experimental; PMID:27821754)

Literature: PMID:27821754
